Pyridoxal 5'-phosphate salvage in Cyanothece sp. (strain PCC 7425 / ATCC 29141)

Class: Cofactor metabolism

Sub-pathway: pyridoxal 5'-phosphate from pyridoxamine 5'-phosphate
Step 1 of 1: Pyridoxine/pyridoxamine 5'-phosphate oxidase, gene pdxH (Cyan7425_1243), UniProt B8HMK7, EC 1.4.3.5
  pyridoxamine 5'-phosphate + O2 + H2O = pyridoxal 5'-phosphate + H2O2 + NH4(+) [RHEA:15817]
  pyridoxine 5'-phosphate + O2 = pyridoxal 5'-phosphate + H2O2 [RHEA:15149]
  Cofactors: FMN
  Evidence for the pathway: by sequence model

Sub-pathway: pyridoxal 5'-phosphate from pyridoxine 5'-phosphate
Step 1 of 1: Pyridoxine/pyridoxamine 5'-phosphate oxidase, gene pdxH (Cyan7425_1243), UniProt B8HMK7, EC 1.4.3.5
  pyridoxamine 5'-phosphate + O2 + H2O = pyridoxal 5'-phosphate + H2O2 + NH4(+) [RHEA:15817]
  pyridoxine 5'-phosphate + O2 = pyridoxal 5'-phosphate + H2O2 [RHEA:15149]
  Cofactors: FMN
  Evidence for the pathway: by sequence model
